# YhcF regulon

Organism: Lactobacillus rhamnosus GG
Source: RegPrecise 3
Regulator type: Transcription factor
Size: 3 genes in 1 operons
Method: comparative genomics reconstruction; positions are relative to the first gene's start codon

Regulated operons:
Operon yhcF-yhcG-yhcI
  Site: AGTGTAATAGATAGCTAATACACT at -40 (score 6.6)
  yhcF (LGG_01937): Transcriptional regulator, GntR family
  yhcG (LGG_01938): ABC-type multidrug transport system, ATPase component
  yhcI (LGG_01939): ABC-type multidrug transport system, permease component

Biological process: Multidrug resistance; Multidrug efflux
Regulator family: GntR/Others
Regulator locus tag: LGG_01937
Regulog: YhcF - Lactobacillaceae
